Participants:
- Mg(2+) [magnesium(2+)] (inside): CHEBI:18420; formula Mg, charge 2; SMILES [Mg+2]
- ADP [ADP(3−)] (outside): CHEBI:456216; formula C10H12N5O10P2, charge -3; SMILES Nc1ncnc2c1ncn2[C@@H]1O[C@H](COP(=O)([O-])OP(=O)([O-])[O-])[C@@H](O)[C@H]1O
- ATP [ATP(4−)] (inside): CHEBI:30616; formula C10H12N5O13P3, charge -4; SMILES Nc1ncnc2c1ncn2[C@@H]1O[C@H](COP(=O)([O-])OP(=O)([O-])OP(=O)([O-])[O-])[C@@H](O)[C@H]1O
- H(+) [hydron] (outside): CHEBI:15378; formula H, charge 1; SMILES [H+]
- Mg(2+) [magnesium(2+)] (outside): CHEBI:18420; formula Mg, charge 2; SMILES [Mg+2]
- ADP [ADP(3−)] (inside): CHEBI:456216; formula C10H12N5O10P2, charge -3; SMILES Nc1ncnc2c1ncn2[C@@H]1O[C@H](COP(=O)([O-])OP(=O)([O-])[O-])[C@@H](O)[C@H]1O
- ATP [ATP(4−)] (outside): CHEBI:30616; formula C10H12N5O13P3, charge -4; SMILES Nc1ncnc2c1ncn2[C@@H]1O[C@H](COP(=O)([O-])OP(=O)([O-])OP(=O)([O-])[O-])[C@@H](O)[C@H]1O
- H(+) [hydron] (inside): CHEBI:15378; formula H, charge 1; SMILES [H+]
Reaction SMILES (left to right): [Mg+2].NC1=NC=NC2=C1N=CN2[C@@H]1O[C@H](COP(=O)([O-])OP(=O)([O-])[O-])[C@@H](O)[C@H]1O.NC1=NC=NC2=C1N=CN2[C@@H]1O[C@H](COP(=O)([O-])OP(=O)([O-])OP(=O)([O-])[O-])[C@@H](O)[C@H]1O.[H+]>>[Mg+2].NC1=NC=NC2=C1N=CN2[C@@H]1O[C@H](COP(=O)([O-])OP(=O)([O-])[O-])[C@@H](O)[C@H]1O.NC1=NC=NC2=C1N=CN2[C@@H]1O[C@H](COP(=O)([O-])OP(=O)([O-])OP(=O)([O-])[O-])[C@@H](O)[C@H]1O.[H+]
Status: approved, transport across a membrane, chemically balanced.

Enzymes curated in Swiss-Prot (10 proteins, 7 organisms):
- Homo sapiens (Human): SLC25A24, Mitochondrial adenyl nucleotide antiporter SLC25A24 (Q6NUK1; experimental; PMID:15123600); SLC25A23, Mitochondrial adenyl nucleotide antiporter SLC25A23 (Q9BV35; experimental; PMID:15123600)
- Bos taurus (Bovine): SLC25A24, Mitochondrial adenyl nucleotide antiporter SLC25A24 (A5PJZ1; by similarity)
- Danio rerio (Zebrafish) (Brachydanio rerio): slc25a24, Mitochondrial adenyl nucleotide antiporter SLC25A24 (Q66L49; by similarity)
- Mus musculus (Mouse): Slc25a23, Mitochondrial adenyl nucleotide antiporter SLC25A23 (Q6GQS1; by similarity); Slc25a24, Mitochondrial adenyl nucleotide antiporter SLC25A24 (Q8BMD8; by similarity)
- Oryctolagus cuniculus (Rabbit): SLC25A24, Mitochondrial adenyl nucleotide antiporter SLC25A24 (O18757; by similarity)
- Xenopus laevis (African clawed frog): slc25a24-b, Mitochondrial adenyl nucleotide antiporter SLC25A24-B (Q7T0U6; by similarity); slc25a24-a, Mitochondrial adenyl nucleotide antiporter SLC25A24-A (Q7ZY36; by similarity)
- Xenopus tropicalis (Western clawed frog) (Silurana tropicalis): slc25a24, Mitochondrial adenyl nucleotide antiporter SLC25A24 (Q5XHA0; by similarity)

Literature: PMID:15123600

These participants make up RHEA:73659: Mg(2+)(in) + ADP(out) + ATP(in) + H(+)(out) = Mg(2+)(out) + ADP(in) + ATP(out) + H(+)(in)
